Pathway figure: FOXO signaling pathway enriched in KEGG
Paper: Integrated characterization and validation of the prognostic significance of microRNA-200s in colorectal cancer. Qiliang Peng, et al. Cancer Cell Int. 2020;20:56. PMC7029504, F7
Text mining of the figure suggests these Homo sapiens genes: SMAD4, SMAD3, NLK, SKP2, MDM2, BNIP3, ATG12, PTEN, INS, INSR, ATM, CDK2, STAT3, KLF2

Caption: The FOXO signaling pathway enriched in KEGG. Objects with pentagrams are acting locus by mapped genes
